CD4 (CD4 molecule)
Signalling relations curated in SPIKE. Organism: Homo sapiens.

- Upstream: RUNX3 activates (+) CD4 by transcription regulation [Maurice 2007, PMID 17641686]
- Upstream: RUNX1 activates (+) CD4 by transcription regulation [Maurice 2007, PMID 17641686]
- Interacts with: HLA-DPA1 (IP) [PMID 16189514]; HLA-DQB1 (IP) [PMID 16189514]; NR3C1 (IP) [PMID 16888650]; ACTB (Y2H) [PMID 17145710]; FCGR3A (IP) [PMID 16189514]; SLC3A2 (IP) [PMID 16189514]; TNFRSF10A (IP) [PMID 16189514]; LAT (IP) [PMID 10562325, 16189514]; UNC119 (IP) [PMID 14757743, 16189514]; SPG21 (IP) [PMID 16189514]; TFRC (IP) [PMID 16189514]; CD2 (IP) [PMID 16189514]; CD82 (IP) [PMID 16189514]; CTSD (IP) [PMID 16189514]; LCK (IP) [PMID 3262426, 8246987, 16189514]; LGALS1 (IP) [PMID 16189514]; IL16 (IP) [PMID 16189514]; PIP (IP) [PMID 16189514]; CCR5 (Y2H) [PMID 17145710]; PTK2 (IP) [PMID 16189514]; BTRC (IP) [PMID 16189514]; CD38 (IP) [PMID 16189514]; CD44 (IP) [PMID 16189514]